Compound: trans,polycis-Polyprenyl diphosphate
KEGG compound C19853

Properties
* Formula: C15H28O7P2(C5H8)n

Reactions
* 2-cis,6-trans-Farnesyl diphosphate + n Isopentenyl diphosphate <=> n Diphosphate + trans,polycis-Polyprenyl diphosphate (R09731, EC 2.5.1.88)

Pathways
* Terpenoid backbone biosynthesis (map00900)
* Biosynthesis of secondary metabolites (map01110)

Classification
* Lipids > PR  Prenol lipids > PR00 Other Prenol lipids

Comment
* n=9-11

Cross-references
* PubChem: 135626320
